# TCR-CD3 complex

Organism: Homo sapiens
Source: CORUM
Cell line: in vitro
Purification: affinity chromatography technology; molecular sieving; electron tomography
Reference: PMID 31461748

The T-cell receptor (TCR-CD3 complex) is a protein complex found on the surface of T cells, or T lymphocytes, that is responsible for recognizing fragments of antigen as peptides bound to major histocompatibility complex (MHC) molecules. The octameric TCR?CD3 complex is assembled with 1:1:1:1 stoichiometry of TCR(alpha-beta):CD3(gamma-epsilon):CD3(delta-epsilon):CD3(zeta-zeta).

Subunits (6):
- CD247 (CD247 molecule): T-cell surface glycoprotein CD3 zeta chain; 2 copies
- CD3D (CD3 delta subunit of T-cell receptor complex): T-cell surface glycoprotein CD3 delta chain; 1 copies
- CD3E (CD3 epsilon subunit of T-cell receptor complex): T-cell surface glycoprotein CD3 epsilon chain; 2 copies
- CD3G (CD3 gamma subunit of T-cell receptor complex): T-cell surface glycoprotein CD3 gamma chain; 1 copies
- TRA (T cell receptor alpha locus): T cell receptor alpha chain MC.7.G5; 1 copies
- TRB (T cell receptor beta locus): T cell receptor beta chain MC.7.G5; 1 copies

Synonyms: CD247-CD3D-CD3E-CD3G-TRA-TRB complex
Functions: plasma membrane; T cell receptor signaling pathway
Drugs: Muromonab-CD3 (OKT-3), binds to the TCR-CD3 complex (specifically the CD3 epsilon chain) on the surface of circulating T cells, initially leading to an activation, but subsequently inducing the clearance of TCR complex from cell surface and apoptosis of the T cells (PMID: 16862164). This protects the transplant against the T cells. Blinatumomab activates endogenous T cells by connecting CD3 in the T-cell receptor (TCR) complex with CD19 on benign and malignant B cells (https://www.accessdata.fda.gov/drugsatfda_docs/label/2014/125557lbl.pdf). Tebentafusp is a bispecific fusion protein designed to target gp100 (a melanoma-associated antigen) through a high affinity T-cell receptor (TCR) binding domain and an anti-CD3 T-cell engaging domain, which redirects T cells to kill gp100-expressing tumor cells (PMID: 32816891).
